MFB1 (SGD:S000002627)
GO-CAM causal activity model. Organism: Saccharomyces cerevisiae S288C.

Annotated activities:
- MFB1 has no recorded molecular function [GO_REF:0000015]
- MFB1 acts in SCF-dependent proteasomal ubiquitin-dependent protein catabolic process [PMID 9635407]
- MFB1 acts in mitochondrion organization [PMID 16790494]
Other statements:
- MFB1 (part of SCF ubiquitin ligase complex) [PMID 9635407]